Luteolin (cpd01071) in ModelSEED biochemistry

formula C15H9O6, charge -1, mass 286.0; SMILES O=c1cc(-c2ccc(O)c(O)c2)oc2cc([O-])cc(O)c12; InChIKey IQPNAANSBPBGFQ-UHFFFAOYSA-M

Synonyms: 2-(3,4-dihydroxyphenyl)-5-hydroxy-4-oxo-4H-1-benzopyran-7-olate; 2-(3,4-dihydroxyphenyl)-5-hydroxy-4-oxo-4H-chromen-7-olate; 3',4',5,7-Tetrahydroxyflavone; 3',4',5,7-tetrahydroxyflavone; 4H-1-Benzopyran-4-one, 3,5,7-trihydroxy-2-(4-hydroxyphenyl)-5,7,4'-Trihydroxyflavonol; 5,7,3',4'-Tetrahydroxyflavone; 5,7,3',4'-tetrahydroxyflavone; luteolin-7-olate anion

KEGG C01514; MetaCyc 5734-TETRAHYDROXYFLAVONE; ChEBI 57545

Formed in:
- O2 + 2-Oxoglutarate + Aromadendrin => H2O + CO2 + Succinate + H+ + Luteolin (rxn02241, EC 1.14.11.23)
- O2 + 2-Oxoglutarate + Eriodictyol => H2O + CO2 + Succinate + H+ + Luteolin (rxn02564, EC 1.14.11.22, 1.14.20.5)
- NADPH + O2 + H+ + Apigenin => H2O + NADP + Luteolin (rxn04392, EC 1.14.13.21)
- NADPH + O2 + Eriodictyol => 2 H2O + NADP + Luteolin (rxn24349)
- NADPH + O2 + Apigenin => NADP + Luteolin (rxn30912)
- NADPH + O2 + Eriodictyol <=> NADP + Luteolin (rxn30914)
- O2 + Apigenin + Reduced flavin <=> H2O + H+ + Luteolin + Flavin (rxn42054, EC 1.14.14.82)
- O2 + Eriodictyol + Reduced flavin <=> 2 H2O + 2 H+ + Luteolin + Flavin (rxn42951, EC 1.14.19.bi)
- H2O + Luteolin 7-O-glucuronide => H+ + Luteolin + beta-D-Glucuronic acid (rxn44071)
- H2O + Luteolin 7-O-glucoside <=> H+ + beta-D-Glucose + Luteolin (rxn56760)
- H2O + Luteolin 7-O-glucoside <=> D-Glucose + H+ + Luteolin (rxn57297)
Consumed in:
- S-Adenosyl-L-methionine + Luteolin <=> S-Adenosyl-homocysteine + H+ + Chrysoeriol (rxn02561, EC 2.1.1.42)
- UDP-glucose + Luteolin <=> UDP + Luteolin 7-O-glucoside (rxn02562, EC 2.4.1.81)
- UDPglucuronate + Luteolin <=> UDP + Luteolin 7-O-glucuronide (rxn02563, EC 2.4.1.189)
- S-Adenosyl-L-methionine + Luteolin <=> S-Adenosyl-homocysteine + 3-Methoxyapigenin (rxn03410, EC 2.1.1.76)
- NADPH + O2 + 2 H+ + Luteolin => H2O + NADP + Quercetin (rxn04393, EC 1.14.13.21)
- 2 NADPH + 2 O2 + 2 H+ + Luteolin => 2 NADP + Myricetin (rxn04412, EC 1.14.13.88)
- UDP-glucose + Luteolin => UDP + H+ + Kaempferol 3-O-glucoside (rxn04463, EC 2.4.1.91)
- S-Adenosyl-L-methionine + Luteolin <=> S-Adenosyl-homocysteine + H+ + Kaempferide (rxn04622, EC 2.1.1.155)
- UDP-galactose + Luteolin => UDP + H+ + Trifolin (rxn04623, EC 2.4.1.234)
- 2 NADPH + 2 O2 + 2 H+ + Luteolin => 2 H2O + 2 NADP + Myricetin (rxn07115, EC 1.14.13.88)
- Luteolin + UDP-GLUCOSE <=> UDP + Luteolin 7-O-glucoside (rxn19706, EC 2.4.1.81)
- Luteolin + Glucosylated-Glucose-Acceptors <=> H+ + Orientin + Non-Glucosylated-Glucose-Acceptors (rxn25359, EC 2.4.1.-)
- NADPH + O2 + H+ + Luteolin => H2O + NADP + Tricetin (rxn40109)
- UDP-glucose + Luteolin => UDP + 2 H+ + Orientin (rxn45327)
- NADPH + O2 + H+ + Luteolin => H2O + NADP + Hypolaetin (rxn45937)
- beta-D-Glucose + Luteolin => H2O + luteolin 4'-O-beta-D-glucoside (rxn56761)
- D-Glucose + Luteolin => H2O + luteolin 4'-O-beta-D-glucoside (rxn59035)